Genetic Interactions Due to Constitutive and Inducible Gene Regulation Mediated by the Unfolded Protein Response in C. elegans
Genetic Interactions Due to Constitutive and Inducible Gene Regulation Mediated by the Unfolded Protein Response in C. elegans . Xiaohua Shen, et al. PLoS Genet. 2005 Sep;1(3):e37. PMC1231716, F4

(A) The i-UPR pathway. Many conditions such as exogenous drug treatment, nutrient deprivation, viral infection, or protein overexpression block or overwhelm protein-folding reactions in the ER and result in ER stress. In this study, we used tunicamycin to block protein folding so as to activate the UPR. Following ER stress, ire-1 and xbp-1 act in a linear pathway that dominates the transcriptional response (total of 139 target genes with known functions), inducing genes that reshape the secretory pathway, adjust the metabolic profile, up-regulate functions involved in calcium homeostasis and anti-oxidative stress, and regulate other genes that might affect cell fate. Interestingly, ten genes require either ire-1 or xbp-1, but not both, for their induction upon ER stress. About 21 genes require only pek-1 for maximal induction, and eight genes regulated by ire-1/xbp-1 also share regulation by pek-1. Finally, atf-6 does not play a significant role in the i-UPR pathway (depicted by broken arrow). In addition to two genes that were also regulated by ire-1/xbp-1, the only gene that depends solely on atf-6 for its induction is cht-1, which encodes a chitinase orthologous to human chitotriosidase.(B) The c-UPR pathway. During development, active protein synthesis and secretion require the UPR signaling molecules ire-1, xbp-1, and atf-6 to maintain the expression of c-UPR genes, defined by the fact that they are not up-regulated by tunicamycin but are dependent on ER stress transducers for expression. Among the genes with known functions, there are only 12 that overlap between the set of 45 genes regulated by ire-1 and the set of 160 genes regulated by xbp-1. In addition, atf-6 is required by nine genes that are regulated by ire-1 and 35 that are genes regulated by xbp-1. Moreover, the expression of 19 genes is solely dependent on atf-6, suggesting an important role of atf-6 in the c-UPR pathway. By contrast, pek-1 is largely dispensable for regulation of the c-UPR as only nine genes require pek-1 in addition to their requirements for ire-1 to maintain basal expression.

Automatic matches of the figure's words to Caenorhabditis elegans gene names (unchecked): ire-1, xbp-1, atf-6, pek-1, cht-1
